Left side:
- octan-1-ol: CHEBI:16188; formula C8H18O, charge 0; SMILES CCCCCCCCO
- benzoyl-CoA [benzoyl-CoA(4−)]: CHEBI:57369; formula C28H36N7O17P3S, charge -4; SMILES CC(C)(COP(=O)([O-])OP(=O)([O-])OC[C@H]1O[C@@H](n2cnc3c(N)ncnc32)[C@H](O)[C@@H]1OP(=O)([O-])[O-])[C@@H](O)C(=O)NCCC(=O)NCCSC(=O)c1ccccc1
Right side:
- octyl benzoate: CHEBI:156236; formula C15H22O2, charge 0; SMILES CCCCCCCCOC(=O)c1ccccc1
- CoA [coenzyme A(4−)]: CHEBI:57287; formula C21H32N7O16P3S, charge -4; SMILES CC(C)(COP(=O)([O-])OP(=O)([O-])OC[C@H]1O[C@@H](n2cnc3c(N)ncnc32)[C@H](O)[C@@H]1OP(=O)([O-])[O-])[C@@H](O)C(=O)NCCC(=O)NCCS
Reaction SMILES (left to right): CCCCCCCCO.CC(C)(COP(=O)([O-])OP(=O)([O-])OC[C@H]1O[C@@H](N2C=NC3=C2N=CN=C3N)[C@H](O)[C@@H]1OP(=O)([O-])[O-])[C@@H](O)C(=O)NCCC(=O)NCCSC(=O)C1=CC=CC=C1>>CCCCCCCCOC(=O)C1=CC=CC=C1.CC(C)(COP(=O)([O-])OP(=O)([O-])OC[C@H]1O[C@@H](N2C=NC3=C2N=CN=C3N)[C@H](O)[C@@H]1OP(=O)([O-])[O-])[C@@H](O)C(=O)NCCC(=O)NCCS
Status: approved, chemically balanced.

Enzymes curated in Swiss-Prot (1 proteins, 1 organisms):
- Petunia hybrida (Petunia): BEBT1, Benzyl alcohol O-benzoyltransferase (Q6E593; physiological direction left-to-right; experimental; PMID:15286288)

Literature: PMID:15286288

These participants make up RHEA:64852: octan-1-ol + benzoyl-CoA = octyl benzoate + CoA
